# 6,7-dimethyl-8-ribityllumazine synthase (gene RIBH, UniProt Q9REF4, HMDBP13885); also called DMRL synthase, LS, Lumazine synthase

Organism: Bartonella henselae str. Houston-1
EC: 2.5.1.78
Specific function: Catalyzes the formation of 6,7-dimethyl-8-ribityllumazine by condensation of 5-amino-6-(D-ribitylamino)uracil with 3,4-dihydroxy-2-butanone 4-phosphate. This is the penultimate step in the biosynthesis of riboflavin.
Domains: DMRL_synthase (PF00885)

## Pathways
Biosynthesis of cofactors (map01240); Biosynthesis of secondary metabolites (map01110); riboflavin biosynthesis; Riboflavin metabolism (map00740)

## Associated metabolites
Lumazine

## Gene Ontology
Biological process: riboflavin biosynthetic process
Cellular component: riboflavin synthase complex
Molecular function: 6,7-dimethyl-8-ribityllumazine synthase activity

## References
PMID 15210978, PMID 10488170